Possible Homo sapiens genes, matched automatically to the figure's text: NEU3, EGF, EGFR

Caption: Scheme of EGFR signaling pathway activated by NEU3-induced GM3 reduction. A, NEU3 removing sialic acid from gangliosides exposed on the outer membrane of adjacent cells. B, mechanism of NEU3 activation of pro-survival signaling cascades, mediated by GM3 removal and consequent activation of EGFR signaling cascade, ultimately up-regulating HIF-1α.
Paper: NEU3 Sialidase Is Activated under Hypoxia and Protects Skeletal Muscle Cells from Apoptosis through the Activation of the Epidermal Growth Factor Receptor Signaling Pathway and the Hypoxia-inducible Factor (HIF)-1α. Raffaella Scaringi, et al. J Biol Chem. 2013 Feb 1;288(5):3153-3162. PMC3561537, F6
Pathway figure: Scheme of EGFR signaling pathway activated by NEU3-induced GM3 reduction
